superpathway of polymethylated quercetin/quercetagetin glucoside biosynthesis (Chrysosplenium) (part 2 of 2)

Organisms with evidence: Chrysosplenium americanum
Source: PlantCyc 17.0

Reaction steps (part 2 of 2):
13. S-adenosyl-L-methionine + 3,7-dimethylquercetagetin => 3,7,4'-trimethylquercetagetin + S-adenosyl-L-homocysteine + H+ (EC 2.1.1; RXN-13842)
   enzyme: 3,7-dimethylquercetagetin 4'-O-methyltransferase [Chrysosplenium americanum], gene not recorded; inhibited by p-chloromercuribenzoate, N-ethylmaleimide; evidence: PMID 3994393, 3994394. Note: Chrysosplenium americanum plants were used to identify, isolate and partially purify a 4'-O-methyltransferase involved in the sequential polymethylation of quercetin. The 4'-O-methyltransferase was able to methylate the 4'-position (B-ring) of both 3,7-dimethylated quercetin and its 6-hydroxy analog quercetagetin yielding 3,7,4'-trimethylquercetin and 3,7,4'-trimethylquercetagetin. The 4'-O-methylation is considered a follow up step in the methylation sequence after the 7-position of 3-O-methylquercetin (quercetin series) and the introduction of hydrogen to the 6-position forming 3,7-dimethylquercetagetin (quercetagetin series) has been accomplished. The reaction mechanism was derived from kinetic data and proposed to be a sequential ordered reaction mechanism with S-adenosyl-L-methionine and S-adenosyl-L-homocysteine as leading reaction partners.
   follows step 10
14. S-adenosyl-L-methionine + 3,7,4'-trimethylquercetagetin => 3,6,7,4'-tetramethylquercetagetin + S-adenosyl-L-homocysteine + H+ (EC 2.1.1; RXN-13843)
   enzyme: 3,7,4'-trimethylquercetagetin 6-O-methyltransferase [Chrysosplenium americanum], gene not recorded; inhibited by K+, Ca2+, Mn2+, p-chloromercuribenzoate, EDTA; evidence: PMID 3994393, 3994394. Note: A 6-O-methyltransferase involved in the sequential methylation of quercetin in Chrysosplenium americanum was identified, partially purified and biochemically characterized. The 6-O-methyltransferase was shown to catalyze the position-specific methylation of 3,7-dimethylquercetagetin to form 3,6,7-trimethylquercetagetin and yielding 3,6,7,3'-tetramethylquercetagetin when 3,7,3'-trimethylquercetagetin was used as substrate in the assay. Only one other hydroxyflavonol, i.e. 8-hydroxykaempferol (25% relative activity) was further accepted for methylation. Although not explicitly used as substrate in experiments 3,7,4'-trimethylquercetagetin is expected to be accepted by the 6-O-methyltransferase to form 3,6,7,4'-tetramethylquercetagetin as this is one of the main precursor metabolites on the way to the final polymethylated quercetin/quercetagetin glucosides. The 6-O-methyltransferase required Mg2+ for enzyme activity. As determined from catalytic data the 6-O-methylation follows the 4'-O-methylation in the stepwise methylation of quercetin. The 6-O-methyltransferase was inhibited by its own substrate indicating that their in vivo level was constantly lower than the Km of the enzyme hence providing a feedback loop to more upstreams located enzymes. From the kinetics of the reaction and reaction partners a sequential binding mechanism was concluded.
15. 3,6,7,4'-tetramethylquercetagetin + dioxygen + NADPH + H+ => 2'-hydroxy 3,6,7,4'-tetramethylquercetagetin + NADP+ + H2O (EC 1.14.13; RXN-13848)
   no enzyme is linked to this step in the database
   follows step 12
16. S-adenosyl-L-methionine + 2'-hydroxy 3,6,7,4'-tetramethylquercetagetin => 3,6,7,2',4'-pentamethylquercetagetin + S-adenosyl-L-homocysteine + H+ (EC 2.1.1; RXN-13877)
   no enzyme is linked to this step in the database
17. UDP-α-D-glucose + 3,6,7,2',4'-pentamethylquercetagetin => 3,6,7,2',4'-pentamethylquercetagetin 3'-O-β-D-glucoside + UDP + H+ (EC 2.4.1; RXN-13878)
   enzyme: 3,6,7,2',4'-pentamethylquercetagetin 3'-O-glucosyltransferase [Chrysosplenium americanum], gene not recorded (protein flavonol 3'-O-glucosyltransferase); inhibited by N-ethylmaleimide, Cu2+, Zn2+, mercuriphenyl acetate, 3,6,7,2',4'-pentamethylquercetagetin 3'-O-β-D-glucoside (noncompetitive), p-chloromercuribenzoate, Fe2+; evidence: PMID 16663104, 6236078. Note: A flavonol glucosyltransferase identified from Chrysosplenium americanum was partially purified and its molecular function determined. The flavonol glucosyltransferase was highly substrate and position specific and glucosylated exclusively the 3'-position (B-ring) of 3,7,4'-trimethylquercetagetin (30% relative activity), 3,6,7,4'-tetramethylquercetagetin (30%), 2'-hydroxy 3,6,7,4'-tetramethylquercetagetin (80%) and 3,6,7,2',4'-pentamethylquercetagetin (100%) to yield 3,7,4'-trimethylquercetagetin 3'-O-β-D-glucoside, 3,6,7,4'-tetramethylquercetagetin 3'-O-β-D-glucoside, 2'-hydroxy 3,6,7,4'-tetramethylquercetagetin 3'-O-β-D-glucoside and 3,6,7,2',4'-pentamethylquercetagetin 3'-O-β-D-glucoside, respectively. The flavonol 3'-O-glucosyltransferase was first not separable from the co-eluting flavonol 2'-O-glucosyltransferase. However, both activities could later be resolved by utilizing a combination of UDP-glucuronic acid agarose and dye ligand affinity chromatography on a FPLC-system. The kinetic parameter of the glucosyltransgerase reaction was determined to follow an ordered bi-bi mechanism with UDP-α-D-glucose being the first substrate to bind and UDP the last product released from the enzyme-substrate complex. Although the formed glucosides feedbacks to the reaction in a noncompetitive manner their Ki is so high (mM range) compared to the low Km (uM range) that the reaction is not inhibited which coincides with the accumulation of the respective glucosides in Chrysosplenium tissues. The localization of the flavonol 3'-O-glucosyltransferase could be pinpointed to the periplasmatic region of the cell utilizing the immunogold labeling technique. It was also suggested that both the flavonol 2'- and 3'-O-glucosyltransferases are loosely associated with membrane structures which transport and eventually sequester the final glucosidic products into or near the cell wall
18. UDP-α-D-glucose + 2'-hydroxy 3,6,7,4'-tetramethylquercetagetin => 2'-hydroxy 3,6,7,4'-tetramethylquercetagetin 3'-O-β-D-glucoside + UDP + H+ (EC 2.4.1; RXN-13850)
   enzyme: 2'-hydroxy 3,6,7,4'-tetramethylquercetagetin 3'-O-glucosyltransferase [Chrysosplenium americanum], gene not recorded (protein flavonol 3'-O-glucosyltransferase); inhibited by p-chloromercuribenzoate, Cu2+, 2'-hydroxy 3,6,7,4'-tetramethylquercetagetin 3'-O-β-D-glucoside (noncompetitive), Fe2+, N-ethylmaleimide, Zn2+, mercuriphenyl acetate; evidence: PMID 16663104, 6236078. Note: A flavonol glucosyltransferase identified from Chrysosplenium americanum was partially purified and its molecular function determined. The flavonol glucosyltransferase was highly substrate and position specific and glucosylated exclusively the 3'-position (B-ring) of 3,7,4'-trimethylquercetagetin (30% relative activity), 3,6,7,4'-tetramethylquercetagetin (30%), 2'-hydroxy 3,6,7,4'-tetramethylquercetagetin (80%) and 3,6,7,2',4'-pentamethylquercetagetin (100%) to yield 3,7,4'-trimethylquercetagetin 3'-O-β-D-glucoside, 3,6,7,4'-tetramethylquercetagetin 3'-O-β-D-glucoside, 2'-hydroxy 3,6,7,4'-tetramethylquercetagetin 3'-O-β-D-glucoside and 3,6,7,2',4'-pentamethylquercetagetin 3'-O-β-D-glucoside, respectively. The flavonol 3'-O-glucosyltransferase was first not separable from the co-eluting flavonol 2'-O-glucosyltransferase. However, both activities could later be resolved by utilizing a combination of UDP-glucuronic acid agarose and dye ligand affinity chromatography on a FPLC-system. The kinetic parameter of the glucosyltransgerase reaction was determined to follow an ordered bi-bi mechanism with UDP-α-D-glucose being the first substrate to bind and UDP the last product released from the enzyme-substrate complex. Although the formed glucosides feedbacks to the reaction in a noncompetitive manner their Ki is so high (mM range) compared to the low Km (uM range) that the reaction is not inhibited which coincides with the accumulation of the respective glucosides in Chrysosplenium tissues. The localization of the flavonol 3'-O-glucosyltransferase could be pinpointed to the periplasmatic region of the cell utilizing the immunogold labeling technique. It was also suggested that both the flavonol 2'- and 3'-O-glucosyltransferases are loosely associated with membrane structures which transport and eventually sequester the final glucosidic products into or near the cell wall
   follows step 15
19. S-adenosyl-L-methionine + 2'-hydroxy 3,6,7,4'-tetramethylquercetagetin 3'-O-β-D-glucoside => 3,6,7,2',4'-pentamethylquercetagetin 3'-O-β-D-glucoside + S-adenosyl-L-homocysteine + H+ (EC 2.1.1; RXN-13851)
   enzyme: 2'-hydroxy 3,6,7,4'-tetramethylquercetagetin 3'-O-glucoside 2'-O-methyltransferase [Chrysosplenium americanum], gene not recorded (protein methyl-quercetin/quercetagetin glucoside 2'/3'-Omethyltransferase); inhibited by mercuriphenyl acetate, N-ethylmaleimide, Zn2+. Note: An position-specific O-methyltransferase catalyzing the 3'-position (B-ring) of 3,7,4'-trimethylquercetin 2'-O-β-D-glucoside and the 2'-position (B-ring) of 2'-hydroxy 3,6,7,4'-tetramethylquercetagetin 3'-O-β-D-glucoside yielding 3,7,3',4'-tetramethylquercetin 2'-O-β-D-glucoside and 3,6,7,2',4'-pentamethylquercetagetin 3'-O-β-D-glucoside, respectively has been partially purified from Chrysosplenium americanum. The methyl-quercetin/quercetagetin glucoside 2'/3'-Omethyltransferase only accepted the partially methylated quercetin/quercetagetin glucosides but not their aglycones or any other non-glucosylated flavonol methyl derivatives. The 2'/3'-OMT did not require Mg2+ for enzymatic activity. The 2' and 3'-OMT activities could not be separated but it has been indicated that two different enzymes might be involved in the 2' and 3'-position methylation of the flavonol B-ring.
20. S-adenosyl-L-methionine + 2'-hydroxy 3,6,7,4'-tetramethylquercetagetin => 2'-hydroxy 3,6,7,3',4'-pentamethylquercetagetin + S-adenosyl-L-homocysteine + H+ (EC 2.1.1; RXN-13849)
   enzyme: 2'-hydroxy-3,6,7,4'-tetramethylquercetagetin 3'-O-methyltransferase [Chrysosplenium americanum], encoded by fomt1; inhibited by p-chloromercuribenzoate, Ni2+; evidence: PMID 9002616, 9747535, 15499381. Note: The cDNA encoding a methylquercetin/quercetagetin 3'/5'-O-methyltransferase has been obtained from a cDNA library of Chrysosplenium americanum shoot tips. The cDNA was expressed in Escherichia coli, the resulting protein partially purified and characterized with regard to molecular function and catalytic properties. It could be demonstrated that the methylquercetin/quercetagetin 3'/5'-O-methyltransferase (fomt1) catalyzed the methylation of the 3'-position (B-ring) of partially methylated flavonols with strict position-specificity. Out of the available polymethylated quercetin derivatives the methylquercetin/quercetagetin 3'/5'-O-methyltransferase 3'-O-methylated 3,7,4'-trimethylquercetin and 2'-hydroxy 3,7,4'-trimethylquercetin forming 3,7,3',4'-tetramethylquercetin and 2'-hydroxy 3,7,3',4'-tetramethylquercetin, respectively. In addition, the polymethylated quercetagetin substrates 3,6,7,4'-tetramethylquercetagetin and 2'-hydroxy 3,6,7,4'-tetramethylquercetagetin were suitable substrates for fomt1 to yield the 3'-O-methylated products 3,6,7,3',4'-pentamethylquercetagetin and 2'-hydroxy 3,6,7,3',4'-pentamethylquercetagetin. Although the latter two compounds are considered 'artificial' it was considered possible that an alternate 3'-methylation step exists in the plant that precedes the 2'-glucosylation which is thought to produce the native substrate for the 3'-O-methylation. However, the recombinant enzyme does not accept 2'-hydroxy 3,6,7,4'-tetramethylquercetagetin 3'-O-β-D-glucoside which may indicate flexibility of the pathway beyond its currently known scope and point to the existence of alternate routes within the polymethylation grid. The molecular weight determined by gel filtration indicated the existence of an dimer (78 kDa). However, there are no current data available to confirm the existence of a dimeric OMT which is in contrast to the other monomeric OMT's found in Chrysosplenium. Further experiments have shown that the methylquercetin/quercetagetin 3'/5'-O-methyltransferase was an active monomeric enzyme with a molecular weight of 43 kDa. The importance of Ser 286 with regard to enzyme activity and cosubstrate-binding has been highlighted by replacing Ser 286 with various other amino acid residues which resulted in complete loss of activity towards flavonol substrates. It has been proposed that Ser 286 plays a role in maintaining the functionality of S-adenosyl-L-methionine binding site and active site of the enzyme.
   follows step 15
21. UDP-α-D-glucose + 3,6,7,4'-tetramethylquercetagetin => 3,6,7,4'-tetramethylquercetagetin 3'-O-β-D-glucoside + UDP + H+ (EC 2.4.1; RXN-13875)
   enzyme: 3,6,7,4'-tetramethylquercetagetin 3'-O-glucosyltransferase [Chrysosplenium americanum], gene not recorded (protein flavonol 3'-O-glucosyltransferase); inhibited by mercuriphenyl acetate, Zn2+, N-ethylmaleimide, Fe2+, Cu2+, p-chloromercuribenzoate; evidence: PMID 16663104, 6236078. Note: A flavonol glucosyltransferase identified from Chrysosplenium americanum was partially purified and its molecular function determined. The flavonol glucosyltransferase was highly substrate and position specific and glucosylated exclusively the 3'-position (B-ring) of 3,7,4'-trimethylquercetagetin (30% relative activity), 3,6,7,4'-tetramethylquercetagetin (30%), 2'-hydroxy 3,6,7,4'-tetramethylquercetagetin (80%) and 3,6,7,2',4'-pentamethylquercetagetin (100%) to yield 3,7,4'-trimethylquercetagetin 3'-O-β-D-glucoside, 3,6,7,4'-tetramethylquercetagetin 3'-O-β-D-glucoside, 2'-hydroxy 3,6,7,4'-tetramethylquercetagetin 3'-O-β-D-glucoside and 3,6,7,2',4'-pentamethylquercetagetin 3'-O-β-D-glucoside, respectively. The flavonol 3'-O-glucosyltransferase was first not separable from the co-eluting flavonol 2'-O-glucosyltransferase. However, both activities could later be resolved by utilizing a combination of UDP-glucuronic acid agarose and dye ligand affinity chromatography on a FPLC-system. The kinetic parameter of the glucosyltransgerase reaction was determined to follow an ordered bi-bi mechanism with UDP-α-D-glucose being the first substrate to bind and UDP the last product released from the enzyme-substrate complex. Although the formed glucosides feedbacks to the reaction in a noncompetitive manner their Ki is so high (mM range) compared to the low Km (uM range) that the reaction is not inhibited which coincides with the accumulation of the respective glucosides in Chrysosplenium tissues. The localization of the flavonol 3'-O-glucosyltransferase could be pinpointed to the periplasmatic region of the cell utilizing the immunogold labeling technique. It was also suggested that both the flavonol 2'- and 3'-O-glucosyltransferases are loosely associated with membrane structures which transport and eventually sequester the final glucosidic products into or near the cell wall
   follows step 12, 14
22. S-adenosyl-L-methionine + 3,6,7,4'-tetramethylquercetagetin => 3,6,7,3',4'-pentamethylquercetagetin + S-adenosyl-L-homocysteine + H+ (EC 2.1.1; RXN-13847)
   enzyme: 3,6,7,4'-tetramethylquercetagetin 3'-O-methyltransferase [Chrysosplenium americanum], encoded by fomt1; inhibited by Ni2+, p-chloromercuribenzoate; evidence: PMID 9002616, 9747535, 15499381. Note: The cDNA encoding a methylquercetin/quercetagetin 3'/5'-O-methyltransferase has been obtained from a cDNA library of Chrysosplenium americanum shoot tips. The cDNA was expressed in Escherichia coli, the resulting protein partially purified and characterized with regard to molecular function and catalytic properties. It could be demonstrated that the methylquercetin/quercetagetin 3'/5'-O-methyltransferase (fomt1) catalyzed the methylation of the 3'-position (B-ring) of partially methylated flavonols with strict position-specificity. Out of the available polymethylated quercetin derivatives the methylquercetin/quercetagetin 3'/5'-O-methyltransferase 3'-O-methylated 3,7,4'-trimethylquercetin and 2'-hydroxy 3,7,4'-trimethylquercetin forming 3,7,3',4'-tetramethylquercetin and 2'-hydroxy 3,7,3',4'-tetramethylquercetin, respectively. In addition, the polymethylated quercetagetin substrates 3,6,7,4'-tetramethylquercetagetin and 2'-hydroxy 3,6,7,4'-tetramethylquercetagetin were suitable substrates for fomt1 to yield the 3'-O-methylated products 3,6,7,3',4'-pentamethylquercetagetin and 2'-hydroxy 3,6,7,3',4'-pentamethylquercetagetin. Although the latter two compounds are considered 'artificial' it was considered possible that an alternate 3'-methylation step exists in the plant that precedes the 2'-glucosylation which is thought to produce the native substrate for the 3'-O-methylation. However, the recombinant enzyme does not accept 2'-hydroxy 3,6,7,4'-tetramethylquercetagetin 3'-O-β-D-glucoside which may indicate flexibility of the pathway beyond its currently known scope and point to the existence of alternate routes within the polymethylation grid. The molecular weight determined by gel filtration indicated the existence of an dimer (78 kDa). However, there are no current data available to confirm the existence of a dimeric OMT which is in contrast to the other monomeric OMT's found in Chrysosplenium. Further experiments have shown that the methylquercetin/quercetagetin 3'/5'-O-methyltransferase was an active monomeric enzyme with a molecular weight of 43 kDa. The importance of Ser 286 with regard to enzyme activity and cosubstrate-binding has been highlighted by replacing Ser 286 with various other amino acid residues which resulted in complete loss of activity towards flavonol substrates. It has been proposed that Ser 286 plays a role in maintaining the functionality of S-adenosyl-L-methionine binding site and active site of the enzyme.
   follows step 12, 14
23. UDP-α-D-glucose + 3,7,4'-trimethylquercetagetin => 3,7,4'-trimethylquercetagetin 3'-O-β-D-glucoside + UDP + H+ (EC 2.4.1; RXN-13874)
   enzyme: 3,7,4'-trimethylquercetagetin 3'-O-glucosyltransferase [Chrysosplenium americanum], gene not recorded (protein flavonol 3'-O-glucosyltransferase); inhibited by mercuriphenyl acetate, p-chloromercuribenzoate, Zn2+, N-ethylmaleimide, Fe2+, Cu2+; evidence: PMID 16663104, 6236078. Note: A flavonol glucosyltransferase identified from Chrysosplenium americanum was partially purified and its molecular function determined. The flavonol glucosyltransferase was highly substrate and position specific and glucosylated exclusively the 3'-position (B-ring) of 3,7,4'-trimethylquercetagetin (30% relative activity), 3,6,7,4'-tetramethylquercetagetin (30%), 2'-hydroxy 3,6,7,4'-tetramethylquercetagetin (80%) and 3,6,7,2',4'-pentamethylquercetagetin (100%) to yield 3,7,4'-trimethylquercetagetin 3'-O-β-D-glucoside, 3,6,7,4'-tetramethylquercetagetin 3'-O-β-D-glucoside, 2'-hydroxy 3,6,7,4'-tetramethylquercetagetin 3'-O-β-D-glucoside and 3,6,7,2',4'-pentamethylquercetagetin 3'-O-β-D-glucoside, respectively. The flavonol 3'-O-glucosyltransferase was first not separable from the co-eluting flavonol 2'-O-glucosyltransferase. However, both activities could later be resolved by utilizing a combination of UDP-glucuronic acid agarose and dye ligand affinity chromatography on a FPLC-system. The kinetic parameter of the glucosyltransgerase reaction was determined to follow an ordered bi-bi mechanism with UDP-α-D-glucose being the first substrate to bind and UDP the last product released from the enzyme-substrate complex. Although the formed glucosides feedbacks to the reaction in a noncompetitive manner their Ki is so high (mM range) compared to the low Km (uM range) that the reaction is not inhibited which coincides with the accumulation of the respective glucosides in Chrysosplenium tissues. The localization of the flavonol 3'-O-glucosyltransferase could be pinpointed to the periplasmatic region of the cell utilizing the immunogold labeling technique. It was also suggested that both the flavonol 2'- and 3'-O-glucosyltransferases are loosely associated with membrane structures which transport and eventually sequester the final glucosidic products into or near the cell wall
   follows step 13
24. S-adenosyl-L-methionine + 3,7-dimethylquercetagetin => H+ + 3,7,3'-trimethylquercetagetin + S-adenosyl-L-homocysteine (EC 2.1.1; RXN-9815)
   enzyme: methylquercetagetin 3'-O-methyltransferase [Chrysosplenium americanum], gene not recorded; evidence: PMID 3994393. Note: The partially purified O-methyltransferase from Chrysosplenium americanum was found to catalyze the O-methylation of 3,7-dimethylquercetagetin at the 3'-position. The enzyme neither used quercetin as substrate nor methylated any other position of 3,7-dimethylquercetagetin. The designation of the methyltransferase as 3'-O-methyltransferase has been questioned in a later publication which tagged the methyltransferase as 4'-O-methyltransferase. However, the methylation of 3,7-dimethylquercetagetin to form 3,7,3'-trimethylquercetagetin has not been retracted and awaits further clarification. When 3,6,7-trimethylquercetagetin was used as substrate in assays with partially purified O-methyltransferases 3,6,7,4'-tetramethylquercetagetin was identified through co-chromatography with reference compounds among the enzymatic products indicating the catalytic action of an 4'-methyltransferase on this substrate. However, the identity of the enzyme catalyzing this specific reaction remains to be resolved.
   follows step 10
25. S-adenosyl-L-methionine + 3,7,3'-trimethylquercetagetin => H+ + 3,6,7,3'-tetramethylquercetagetin + S-adenosyl-L-homocysteine (EC 2.1.1; RXN-9817)
   enzyme: methylquercetagetin 6-O-methyltransferase [Chrysosplenium americanum], gene not recorded; inhibited by K+, p-chloromercuribenzoate, EDTA, S-adenosyl-L-homocysteine (uncompetitive), 3,7,3'-trimethylquercetagetin (uncompetitive), Ca2+, Mn2+; evidence: PMID 3994393, 3994394. Note: A 6-O-methyltransferase involved in the sequential methylation of quercetin in Chrysosplenium americanum was identified, partially purified and biochemically characterized. The 6-O-methyltransferase was shown to catalyze the position-specific methylation of 3,7-dimethylquercetagetin to form 3,6,7-trimethylquercetagetin and yielding 3,6,7,3'-tetramethylquercetagetin when 3,7,3'-trimethylquercetagetin was used as substrate in the assay. Only one other hydroxyflavonol, i.e. 8-hydroxykaempferol (25% relative activity) was further accepted for methylation. Although not explicitly used as substrate in experiments 3,7,4'-trimethylquercetagetin is expected to be accepted by the 6-O-methyltransferase to form 3,6,7,4'-tetramethylquercetagetin as this is one of the main precursor metabolites on the way to the final polymethylated quercetin/quercetagetin glucosides. The 6-O-methyltransferase required Mg2+ for enzyme activity. As determined from catalytic data the 6-O-methylation follows the 4'-O-methylation in the stepwise methylation of quercetin. The 6-O-methyltransferase was inhibited by its own substrate indicating that their in vivo level was constantly lower than the Km of the enzyme hence providing a feedback loop to more upstreams located enzymes. From the kinetics of the reaction and reaction partners a sequential binding mechanism was concluded.

Genes (3): MOMT2, fomt1, F6H
